Protein: KCNK18 (potassium two pore domain channel subfamily K member 18)
Species: Homo sapiens
Database: PhosphoSitePlus regulatory sites
Protein type: Channel, ligand-gated; Channel, potassium; Membrane protein, integral; Membrane protein, multi-pass
UniProt: Q7Z418

Modified sites with a known effect (4):
- S252 phosphorylation: QAMERSNsCPELVLG | function: intracellular localization; activity, inhibited | process: transcription, inhibited | PMID 25202008; 30327410
- S262 phosphorylation: ELVLGRLsYSIISNL | function: intracellular localization; activity, inhibited | process: transcription, inhibited | PMID 25202008; 30327410
- S264 phosphorylation: VLGRLSYsIISNLDE | function: intracellular localization; activity, inhibited | process: transcription, inhibited | PMID 25202008; 30327410; 30992311
- S267 phosphorylation: RLSYSIIsNLDEVGQ | function: intracellular localization; activity, inhibited | process: transcription, inhibited | PMID 30327410
